A KEGG module

Reaction steps
1) L-Arginine => N(omega)-Hydroxyarginine. L-Arginine <=> N(omega)-Hydroxyarginine (R11033); catalysed by Nomega-hydroxy-L-arginine synthase (dcsA, K19741).
2) N(omega)-Hydroxyarginine => Hydroxyurea + L-Ornithine. N(omega)-Hydroxyarginine + H2O <=> L-Ornithine + Hydroxyurea (R10466, EC 3.5.3.25); catalysed by Nomega-hydroxy-L-arginine amidinohydrolase (dcsB, K19723).
3) New starting compound: L-Serine => O-Acetyl-L-serine. L-Serine + Acetyl-CoA <=> O-Acetyl-L-serine + CoA (R00586, EC 2.3.1.30); catalysed by serine/homoserine O-acetyltransferase (dcsE, K19726).
4) O-Acetyl-L-serine + Hydroxyurea => O-Ureido-L-serine. O-Acetyl-L-serine + Hydroxyurea <=> O-Ureido-L-serine + Acetate (R10461, EC 2.6.99.3); catalysed by O-ureido-L-serine/cysteine synthase (dcsD, K19725).
5) O-Ureido-L-serine => O-Ureido-D-serine. O-Ureido-L-serine <=> O-Ureido-D-serine (R10488, EC 5.1.1.19); catalysed by O-ureido-serine racemase (dcsC, K19724).
6) O-Ureido-D-serine => Cycloserine. O-Ureido-D-serine + ATP + H2O <=> Cycloserine + CO2 + Ammonia + ADP + Orthophosphate (R10470, EC 6.3.3.5); catalysed by O-ureido-D-serine cyclo-ligase (dcsG, K19727).

Required orthologs, block by block
1) Nomega-hydroxy-L-arginine synthase (dcsA, K19741)
2) Nomega-hydroxy-L-arginine amidinohydrolase (dcsB, K19723)
3) serine/homoserine O-acetyltransferase (dcsE, K19726)
4) O-ureido-L-serine/cysteine synthase (dcsD, K19725)
5) O-ureido-serine racemase (dcsC, K19724)
6) O-ureido-D-serine cyclo-ligase (dcsG, K19727)

Logical definition
K19741 K19723 K19726 K19725 K19724 K19727

Name of this module: Cycloserine biosynthesis, arginine/serine => cycloserine
KEGG module M00785
Class: Pathway modules > Biosynthesis of other secondary metabolites > Biosynthesis of other antibiotics

Pathways
  Biosynthesis of various antibiotics (map00998)
  Metabolic pathways (map01100)
  Biosynthesis of secondary metabolites (map01110)

References
  Kumagai T et al. Molecular cloning and heterologous expression of a biosynthetic gene cluster for the antitubercular agent D-cycloserine produced by Streptomyces lavendulae. Antimicrob Agents Chemother 54:1132-9 (2010) doi:10.1128/AAC.01226-09
